Pathway: heme O biosynthesis
Organism: Francisella tularensis subsp. holarctica (strain FTNF002-00 / FTA)

Class: Porphyrin-containing compound metabolism

Sub-pathway: heme O from protoheme
Step 1 of 1: Protoheme IX farnesyltransferase, gene cyoE (FTA_0210), UniProt A7N9N4, EC 2.5.1.141
  heme b + (2E,6E)-farnesyl diphosphate + H2O = Fe(II)-heme o + diphosphate [RHEA:28070]
  Location: Cell inner membrane; Multi-pass membrane protein
  Evidence for the pathway: by sequence model
